Organism: Aspergillus striatus ATCC 64988
Core enzymes: TC (Pyr4), PT (PaxC), PPPS

Genes, in cluster order
- estC1 (WGJ63575.1): prenyltransferase EstC1
- estB1 (WGJ63576.1): terpene cyclase EstB1
- estM1 (WGJ63577.1): FAD-dependent monooxygenase EstM1
- estG1 (WGJ63578.1): geranylgeranyl pyrophosphate synthase EstG1

References: PMID 36710518, doi:10.1021/jacs.2c11170

The cluster makes emindole SA (FunBGCs FBGC00648).